hsa-miR-335-5p
Homo sapiens, miRTarBase

Content: experimentally tested microRNA to target interactions; genes are those of the organism named

Repressed targets with strong evidence (40):
- PTPRN2 (protein tyrosine phosphatase receptor type N2): Luciferase reporter assay, Microarray, Microarray;Other; Luciferase reporter assay, Microarray, Microarray;Other, Other; PMID 18185580, 19935707
- EPN2 (epsin 2): Reporter assay;Western blot; PMID 21618216
- MAPK1 (mitogen-activated protein kinase 1): Immunofluorescence, Immunoprecipitaion, Luciferase reporter assay, Microarray, qRT-PCR, Western blot; PMID 22382496
- FOXA2 (forkhead box A2): Luciferase reporter assay, qRT-PCR, Western blot (site UUGAUUUUUGUUGUUGUUCUCUA, AAAACUUUUGUGAGUGACUUGC); PMID 24449834
- PLAUR (plasminogen activator, urokinase receptor): Luciferase reporter assay, qRT-PCR, Western blot; PMID 26082201
- DANCR (differentiation antagonizing non-protein coding RNA): Luciferase reporter assay, qRT-PCR, Western blotting (site GACUUAAGUUUUUGUGCUCUUG); PMID 33968662
- RASA1 (RAS p21 protein activator 1): qRT-PCR, Western blot (site UUUAAUGUCUCCUUUGCUCUUGC); Luciferase reporter assay, qRT-PCR, Western blot (site UUUAAUGUCUCCUUUGCUCUUGC, UUUAAUGUCUCCUUUGUUCCUG); Luciferase reporter assay, Other, qRT-PCR, Western blot, rna-seq (site UUUAAUGUCUCCUUUGCUCUUGC); PMID 25520857, 26708214, 33767913
- BIRC5 (baculoviral IAP repeat containing 5): Luciferase reporter assay (site agauguuucaacugugcucmugu); Flow, Luciferase reporter assay, Microarray, qRT-PCR, Western blot (site 5'AGAUGUUUCAACUGUGCUCUUGU3', 5'AGAUGUUUCAACUGACGAGAAGU3'); PMID 23232114, 26318298
- LRG1 (leucine rich alpha-2-glycoprotein 1): Immunofluorescence, Immunoprecipitaion, Luciferase reporter assay, Microarray, qRT-PCR, Western blot; PMID 22382496
- DAAM2 (dishevelled associated activator of morphogenesis 2): Luciferase reporter assay, QRTPCR, Western blot; PMID 24223803
- VEGFC (vascular endothelial growth factor C): Luciferase reporter assay, qRT-PCR, Western blotting (site AACAGCCAAGAUUUUCCUCUUGU); PMID 33968662
- DKK1 (dickkopf Wnt signaling pathway inhibitor 1): qRT-PCR, Western blot; Luciferase reporter assay, Western blotting, qRT-PCR; PMID 26986081, 31679313
- SIAH2 (siah E3 ubiquitin protein ligase 2): Luciferase reporter assay, Microarray, qRT-PCR, Western blot; PMID 25997740
- TRIM29 (tripartite motif containing 29): Luciferase reporter assay (site UCUUCCUCCUGACCCUGCUGCUC, UCUUCCUCCUGACCCUUAGUCGUC); PMID 26872369
- NOS3 (nitric oxide synthase 3): Luciferase reporter assay, Western blotting, qRT-PCR (site CCCAGT T TGTT T ACCCAT TC TCT TGT); PMID 36866732
- TCEAL9 (transcription elongation factor A like 9): Luciferase reporter assay, qRT-PCR, Western blot; PMID 27336605
- MERTK (MER proto-oncogene, tyrosine kinase): Luciferase reporter assay, Microarray, Microarray;Other; Luciferase reporter assay, Microarray, Other, Microarray;Other; PMID 18185580, 19935707
- SP1 (Sp1 transcription factor): Reporter assay;Western blot; PMID 21618216
- ZEB2 (zinc finger E-box binding homeobox 2): Luciferase reporter assay, qRT-PCR, Western blot; PMID 24829139
- PARP1 (poly(ADP-ribose) polymerase 1): Luciferase reporter assay, qRT-PCR, Western blot (site GCUCUUG); PMID 27871924
- TUG1 (taurine up-regulated 1): Luciferase reporter assay, qRT-PCR, Western blot; PMID 28205334
- FMNL3 (formin like 3): Luciferase assay, qRT-PCR, Western blot; PMID 24223803
- SOX4 (SRY-box transcription factor 4): Immunohistochemistry, Luciferase reporter assay, Microarray, Microarray;Other; Immunohistochemistry, Luciferase reporter assay, Microarray, Other, Microarray;Other, qRT-PCR; PMID 18185580, 21692045, 19935707
- BCL2L2 (BCL2 like 2): Luciferase reporter assay, qRT-PCR, Western blot; Luciferase reporter assay, Western blot (site GGUUCUUUAGGGUUCCUUGA); PMID 21822301, 23740614
- RB1 (RB transcriptional corepressor 1): Luciferase reporter assay, Western blot (site AUAUAGGUGAUGUUUGCUCUUG, AUAUAGGUGAUGUUUGCUCUUGU); qRT-PCR, Western blot (site AUAUAGGUGAUGUUUGCUCUUGU); PMID 20713524, 22886530
- MYC (MYC proto-oncogene, bHLH transcription factor): Western blot; PMID 21618216
- BRCA1 (BRCA1 DNA repair associated): Western blot; PMID 21618216
- CRKL (CRK like proto-oncogene, adaptor protein): Luciferase reporter assay, qRT-PCR, Western blot; PMID 28239297
- ID4 (inhibitor of DNA binding 4): Reporter assay;Western blot;Other; PMID 21618216
- RUNX2 (RUNX family transcription factor 2): Luciferase reporter assay, Microarray, qRT-PCR, Western blot; PMID 21164520
- TNC (tenascin C): Immunohistochemistry, Luciferase reporter assay, Microarray, Microarray;Other; Immunohistochemistry, Luciferase reporter assay, Microarray, Microarray;Other, qRT-PCR; PMID 18185580, 19935707
- CXCR4 (C-X-C motif chemokine receptor 4): Luciferase reporter assay, qRT-PCR, Western blot; PMID 26082201
- SOX17 (SRY-box transcription factor 17): Luciferase reporter assay, qRT-PCR, Western blot (site GAGAUUUUUGUUUUAAAUGCCUUGA); PMID 24449834
- CCNB2 (cyclin B2): Luciferase reporter assay, Western blotting, qRT-PCR, Flow cytometry (site CUUAUUGGUUUAGAACUCUUGA); PMID 32636645
- FMN2 (formin 2): Luciferase assay, qRT-PCR, Western blot; PMID 24223803
- GRM4 (glutamate metabotropic receptor 4): Luciferase reporter assay; PMID 26314506
- TFF2 (trefoil factor 2): Luciferase reporter assay, qRT-PCR, Western blot; PMID 21822301
- ROCK1 (Rho associated coiled-coil containing protein kinase 1): Luciferase reporter assay, qRT-PCR, Western blot; Luciferase reporter assay, Western blot (site GCUCUUG); PMID 23975506, 27035227, 31638991
- POU5F1 (POU class 5 homeobox 1): Microarray, qRT-PCR, Western blot (site GUGAAGUUCAAUGAUGCUCUUGA); Flow, Luciferase reporter assay, qRT-PCR, Western blot (site gugaagUUCAAUGAUGCUCUUGa); PMID 24859837, 28239298
- IGF1R (insulin like growth factor 1 receptor): Reporter assay;Western blot; PMID 21618216

Tested and not found to be a functional target (2):
- ARPC5L (actin related protein 2/3 complex subunit 5 like): Luciferase reporter assay; PMID 20065103
- UBE2F (ubiquitin conjugating enzyme E2 F (putative)): Luciferase reporter assay; PMID 18185580

Weak evidence from HITS-CLIP, PMID 19536157 (3):
- KLHDC4 (kelch domain containing 4)
- PXMP4 (peroxisomal membrane protein 4)
- ZNF35 (zinc finger protein 35)

Weak evidence from HITS-CLIP, PMID 23313552 (4):
FOXRED2, RPF2, SLC35A5, UBXN2A

Weak evidence from HITS-CLIP, PMID 23706177 (1):
RPL12

Weak evidence from HITS-CLIP, PMID 23824327 (10):
HEYL, PGBD5, BPNT1, INIP, KLHL14, NPTXR, GNA12, SUN2, ELP2, MRPL49

Weak evidence from HITS-CLIP, PMID 27418678 (2):
NCDN, IL40

Weak evidence from Microarray, PMID 18185580 (2516):
RASSF8, BRAT1, DIRAS1, SPIC, ANO3, PITPNM2, DNAJB14, THEMIS2, TBATA, ASB11, GCH1, TBCK, CST6, CNFN, CYTH1, SOX18, ARSI, SLC22A15, COL21A1, ADH7, NUCB1, FGFRL1, ADGRE1, TMPRSS12, LIN7A,
DNAAF9, PLCD3, SQLE, GCNT4, CNIH2, RPS6KA2, REEP3, SIGLEC8, CELF4, DLG2, GRM5, SCN4A, LSMEM1, NLRP13, TRAFD1, ZNF252P, VAT1L, IL4, PCDHB10, MBD5, MLYCD, MOV10L1, CELA3B, HCST, FCRL4,
IFI16, KLK11, H1-10-AS1, GEM, CFB, MIR143, LMCD1, HES2, CST9L, SYNPR, KLHL24, DEFB104A, HMOX1, SPTB, COL6A6, CHD6, VPREB3, PELP1, XKRX, MIR34C, ALG12, LTN1, WDR86, CA3, CDRT4,
PPM1H, ACBD3, MMP14, MROH9, CMTM3, RASSF5, LYZL1, IL17RD, CTNNBIP1, CDR1, MSMO1, PCMTD1, S100Z, ESAM, OR6B1, CASQ1, PTGS2, DDR1, PLCG2, AKAP13, XIRP1, FAM167A-AS1, CFI, PPM1L, SHISA4,
BEX2, SLC44A5, CNMD, ADAM8, USH1C, RRBP1, BTBD17, SLX4IP, GJB1, P3H3, INHBB, TMTC2, HORMAD2, ZPLD1, CPE, PPP1R1A, EPHB4, TNNI1, ARSA, IGLC3, IVL, TTC23L, LMBRD1, RFTN2, INO80B,
GC, JUND, TRIM3, SCAMP1, PAGE2B, KHDRBS2, HMGCS1, KDF1, BBS9, PPL, EPHA1, TWF1P1, CYP4F22, H2AP, GSDMB, SMOC2, HOOK1, NCAM2, TULP3, RNF19B, CD300C, CSN3, GREB1, NDRG1, CRYBA2,
TRAV23DV6, PLEKHA8P1, ULK1, KIAA1328, LILRA1, ZNF747, SYN1, NAB1, KRTAP10-4, CYTL1, CDCP1, H4C9, ZFP28, SEC14L3, RBL2, CPAMD8, LINC03040, KDM5A, ZNF579, SOSTDC1, MYO7A, LPAL2, BMAL1, B3GNT8, DPYSL5,
FBXL8, PPARGC1A, ACSS3, CIITA, FZD8, GABRA1, EPHA4, ABHD4, CD101, PTPRA, LTC4S, CTDSP2, CTHRC1, VSTM2L, TAF1, GALNT12, CLEC3B, AMHR2, CLIC2, TCEA3, MTA2, TLR4, OR3A1, ZBTB7C, PHF8,
VEGFA, LCNL1, TFAP2B, PLIN4, LINGO3, COL9A3, CHL1, PRR35, STARD5, OR7A17, SLC4A8, ARMC2, CDH20, RERG, NPHS2, TGFB2, CYRIA, DMBX1, NCF4, OPN1LW, KLRC2, CLDN14, GABRP, POU6F2, LAMB1,
SNX9, SEL1L, LINC00470, PHF21A, SORBS2, KDM6B, ERO1B, HLA-DRB5, SESN3, MANSC1, NEUROG1, CTRB2, TTLL5, AGR2, FBLN2, EGR3, BTN2A1, RNF38, BNC1, HSPG2, ADH6, SMIM43, APAF1, C8A, CCNG2,
XKR6, HSD17B3, ARRB1, TFAP4, CDON, TRBV7-3, SEMA4B, OR3A2, PITPNC1, SLC67A1, CXCL16, DTX1, PMEL, RORC, CFAP70, FAM120B, VEGFD, ELOVL6, MYOT, HTR7, TNNT2, PLAT, PRKG2, ZC3H11B, DNASE1L3,
COLEC10, CITED2, GPR82, COL8A2, SOBP, OGDHL, PAQR6, NLRP1, RALGPS2, BTN3A3, GOLGA8B, COL15A1, GGT5, EGFLAM, SERPINB10, PARP11, TMEM178A, FOXA3, CYP2F1, PODN, OSMR, RAB6A, LSAMP, ZBTB1, TSPAN15,
SPEM2, TJP3, IL37, PGM5, RNF213, ZBED2, KHDC3L, KLRC3, RGPD1, DYRK1A, RASA2, PUS10, ZNF800, MATK, CDC42BPA, GLS2, SLC7A13, ZNF804B, GAGE12E, BTBD2, PLD4, NT5C1A, XRN1, HSPA1B, TACR3,
MYO18A, AMY1B, ULK2, SIGIRR, MGAT4A, ACOT4, BMP2, IL36RN, TET2, SLC25A23, TMEM198, TMEM140, ASB1, PML, SLC2A14, PTH, APBB2, RHOQ, HEATR5B, GOLGA6C, CPNE6, DUSP16, NHLRC3, OR8G7P, PRAMEF14,
RSPH9, GAGE1, MYL11, TBC1D22B, DIP2C, GRIP2, ATOH1, CACNA1B, WDR59, MEPE, FIZ1, JAKMIP1, DMGDH, CYTIP, ZFYVE28, ARL5B, PLEKHA7, HTR1A, SPNS2, CA12, RGS8, SCP2D1, RUFY2, SCIMP, BACH2,
FOXP1, ESX1, PLEKHG4, DOCK6, ITIH1, HOXB1, NTRK2, FSCB, BTLA, ZNF334, EHBP1L1, HLA-DMA, FZD1, SCN3B, AMPD3, EGFR, TRIM63, TEKT4, CASKIN2, KCNK9, FPGT, RGPD8, SEMA4D, VASH1, ZNF135,
CD276, IGHV1-69, VMO1, SPRR3, KCNK7, GPER1, ATP9A, CCNP, NIPSNAP1, IL6ST, IL33, PCSK9, KIRREL1, ANKS4B, PTPRT, PRSS8, REDIC1, MLXIP, AGR3, MAGI1, EMILIN3, C5AR1, P4HA1, EREG, CA5B,
AMT, SYCP2L, CHST8, TRDC, MEIS3, ANXA11, IRF2, NR2F6, RCSD1, SLC12A7, PPP1R3B, KIAA0825, RAB4B, MARCHF11, FZD10, OR10D1P, SPMAP1, OAS2, ARHGAP45, HOXA2, OPTN, ITGB2, KLHL34, NANOG, GABBR1,
GULP1, RFX2, SLC13A4, MMD, CLCA4, ERCC6L2, ZBTB20, EFCAB13, KLF9, OAS1, JMY, RASSF6, TTYH2, LRP6, GDPD1, TOR1AIP2, SPATA20, FADS2, VPS13B, GRIN2D, SEL1L3, MS4A14, MS4A8, MIR769, KLHDC7B,
ABCA12, LIFR, ZNF175, ATP7A, CYYR1, PCDHGA2, ACSL5, RBCK1, PTPRU, TRRAP, MGA, KCNH4, RGPD4, HGFAC, SEC16B, CDKN1A, HECTD1, KRTAP3-2, DIP2A, TRIM16, FCRLA, CD69, KLHDC1, CPEB2, JAKMIP3,
DMRT3, COL9A2, C15orf32, ADORA2A-AS1, HSPB3, REM1, LRP10, CDHR2, FFAR1, SPMIP6, LONRF1, UNC5C, XIRP2, PKHD1L1, B3GNT3, ACSF2, SALL4, POM121L1P, CRTAM, LMTK1, SPINK5, PCDHGA10, INSC, ENDOU, LEMD3,
WFDC3, ATP6AP1L, CHRM2, PLEKHH2, PLPPR4, P2RY2, FABP4, GAGE2D, LAMA5, NEUROD4, ACACA, MUC5B, CNTNAP3, ANKIB1, CPEB4, OR8B3, TNNC1, IKBKB, ZNF474, NINL, RASIP1, LINC01545, COG3, NRP1, EHF,
IL7, IL22, MAGEB1, HGD, LCN1, LRRC70, SNED1, LHPP, NFAT5, DNAL4, LRCH2, ABTB1, TECTB, NLRP10, SIRT5, AVPR1B, LMO3, CDH3, TP53INP1, SH2B3, OLFML3, MARF1, CXCL8, FXYD4, ANKRD22,
RNU4-8P, LILRA3, GOLGA6A, C8G, LINC00319, IGIP, OPN1MW2, SRRM3, PCBP3, LDLR, HMGCR, PRICKLE2, GPR17, SCG3, HPDL, ZER1, ESRP1, MDGA2, SYT17, TENM4, ITPR1, JAG2, KMT2E, CXorf58, RTP1,
CEL, KCNK5, EFNA2, IGLC7, MAL2, MINDY2, ZNF827, DMPK, HSD17B7P2, RNU6-50P, TSPOAP1, PRR15L, PLAC8L1, NECAB1, CDH19, LYPD3, PLEKHB1, SCGB1D1, CXCR2, GUCY1A2, TFPI, LILRB4, RAB3D, FABP6, REST,
CYP26A1, SPDYA, ITGA1, CMTM1, SEC24C, NUTM2D, NTN3, GLCCI1, HRH2, ZNF558, CCDC69, TACSTD2, ATP10B, RDH5, ASIC4, ZNF157, PNPLA3, TMPRSS13, HRH4, PDZD2, EVC, DNAJC13, KCNT2, CACNA2D4, OR1R1,
INSL5, GOLGB1, TBL1X, PTGDS, TMEM217, MGP, RGPD2, NFKBIA, SPDEF, BBX, MEF2A, ARHGEF4, TBC1D27P, RYR2, PLD3, ASAP3, HSH2D, KLHL17, NPEPL1, GRB7, NUTM2A, TAC4, LRRC75A, CD14, PLTP,
CST2, GAB2, PLCE1, ABCA3, LYST, SLC17A2, TACC2, LDAF1, SLC6A4, CIMAP3, GSE1, HSD3B7, PLEKHF1, MIR192, PXDC1, TTLL1, TERT, RTBDN, PNRC1, CPNE4, C2, C10orf71, ENTREP2, ENHO, LOX,
TLNRD1, FOLR2, REN, ST3GAL5, TRAV9-2, CCL15, GARIN1A, CCN4, TCP11L2, PPP3R2, NTSR1, KLRC1, ACOT6, ZNF563, SLC17A7, CCL19, RPS6KA6, MUC15, FIG4, TTLL13, C16orf54, ZNF76, WBP2NL, AGBL2, STAT6,
TESPA1, INSM2, ARHGEF1, GRM3, CXCL3, RBMY1F, EDEM1, MIR9-1HG, USP44, GPR162, ARX, RPH3AL, HFM1, KRTAP4-6, LGALS9C, SPATA18, DISP1, ACSM1, TRIM73, SPMIP4, NFKBIZ, IFT122, GPIHBP1, PROX1, ABHD12B,
FAM47C, EPCIP, HTRA3, SDC3, SLFN5, HAPLN2, AHNAK, GSG1L, TPO, UHMK1, NNT, PLEKHH3, NRK, CA5A, LMOD3, GAGE12D, IFNA21, PPBP, ACTRT2, ZNF843, ARMH4, HSD17B7, PABPC1L, TMEM181, MXD4,
ESRRB, PTGES, SLC5A10, SERPINA3, CEP85L, ACSL3, FSCN2, GJB4, SLC33A1, NKX3-2, CEACAM21, POLD4, SOX5, C3orf36, MMEL1, SPAG9, SLCO4C1, AFDN, CC2D2B, ZBTB32, R3HDML, GLS, CAPN11, ZNF518A, BATF2,
IBTK, RAB5B, CHI3L2, LGALS9, RXRB, VTN, RGS16, DCAKD, SERPINB9, KLF13, PRAG1, SGCD, OOSP2, CD38, CLDN4, UBE4B, TRERF1, FGF17, WHRN, KCNA4, PLA2G10, SPINK7, GDF10, POR, MFSD6L,
C1orf134, HTR1D, EEIG1, FGFBP3, RCAN1, SOAT2, CCDC146, TNFRSF9, PIK3C2B, NRP2, IL18BP, SERPINA1, HCRTR1, SNCG, MXD1, ZNF460, SRL, CD8A, IL21R, POFUT4, TAPT1, PCDHGA8, PLLP, CDH11, MKNK2,
RICTOR, RNF121, WNT7B, MOB3A, DBH, ATP2B4, TRIB1, THSD4, SAT1, AGXT2, PRG3, SLC38A2, CCSER2, NLRP14, TRIM69, SMG7, MARCKSL1, OTOGL, CCDC180, SFTPD, CDS1, EEA1, ANTXR2, SLC6A16, POMC,
CAPN13, CNTNAP3B, SLC2A4, PDE8B, SH2D3C, SLC38A4, TNS1, FMO6P, KLHL4, PRH2, DCSTAMP, TSC22D3, AGFG2, PLA2G2E, CDC50B, NLRP2, TREML3P, FOXD3, LOXL1, WDR19, CACNG1, DDIT3, SKAP2, MFGE8, AGRP,
SREBF2, ANG, NAB2, GAGE2E, AXIN1, GOT1L1, CLIP3, RALGAPA2, POLR1HASP, IDH1, LRAT, GJA8, WFDC11, NTN4, OPN1SW, RASGEF1A, TSTD1, C1QA, PLCD1, DYDC1, SLC37A1, FCHSD1, NDP, SLCO4A1, HDHD5-AS1,
SASH1, SCD, VASN, GUCA2B, NPC1, MSLN, TBXAS1, KIF27, RERGL, LIN28A, CHRFAM7A, FGD6, KCNH1, FGF4, SLC34A2, KCNE5, PDK4, KLRK1, TREH, ZFP3, GPR37L1, LBP, CNIH3, TP53AIP1, RHBDF2,
LRRN1, DEFB104B, TMEM130, PDCD4, FPR1, PSPN, TAMALIN, AKR1E2, KERA, GABARAPL1, PHYHIP, MIR7-3HG, CD96, ASB2, C17orf78, ATG16L2, MAGED2, CCL25, ARID4A, LMOD1, ANXA1, CUL9, LRRC4, BCL2A1, SIN3B,
APOL2, HSPA5, PIP5KL1, LIPG, ARHGEF3, ZFP41, TMEM239, SBF2, B3GNT4, LY6G6E, RASD1, PPP1R10, COL10A1, SELPLG, KDM5B, MOCOS, ATL1, SLIRP-OT1, ZNF251, SHROOM3, NOVA1, HMGA1, LRRC8A, FKBP7, GCNT3,
EPOR, FAM114A1, MAGED4B, ITGB4, OR11A1, FBLIM1, OR2L2, EXD3, CSGALNACT1, ADCY7, VIP, ARHGEF28, SLC1A4, GAGE12B, TBX15, CPT1B, RAPGEF2, RSPO4, LAPTM5, SLC5A1, GAGE12H, CCL20, DAB2, ANGPT4, PRAMEF13,
PRKCG, UNC13D, SREBF1, GOLGA6L9, PELI2, MAP2, FLG2, HEATR9, BPY2C, LILRA5, ZNF503, MBNL2, SOST, ZDHHC15, LTBP4, AMELY, VAMP5, CYTH3, CD33, SLC6A9, RSPO1, RGL2, NR4A1, MS4A2, CIMAP1B,
GCK, SPATA6, COXFA4L2, KRT32, THAP3, EDEM3, CARNS1, TMEM87B, UGDH, SMYD1, MMP17, TMEM170B, DNAJB9, DRICH1, PROS1, SETX, SLC5A3, SH3TC2, CRABP1, KLHL11, TLX3, BIK, CAPS2, PRRG2, ZNF862,
RTN2, FRK, HSD3B2, RBP1, MAMLD1, PCYT2, TRARG1, TGFBR2, ADGRE3, EDEM2, RBM47, AP3D1, TRPV4, UNC93B1, IPMK, TRPC1, TRPM8, AMY1C, CHRM3, SEPTIN14P20, IRAK2, VLDLR, PGGHG, PPP2R5A, RNF183,
RGPD3, BTN3A1, KLHL28, MAFB, GPX2, FLYWCH1, EFCAB5, SLC25A30, NFIL3, FRMD4B, TNIK, CRISPLD2, BTBD9, FGD2, CALHM3, LAIR2, CHAT, PLPPR5, SCGB3A1, KALRN, ANKRD44, MEGF11, WASHC4, UGT2B4, PYGM,
CTSF, GXYLT1, CALB2, KLRC4, ZCCHC13, HTN3, LZTFL1, LRP1B, SRRM2-AS1, IGLV1-47, C19orf18, CRYGN, CCDC186, LSS, SDR16C5, PDE6G, CYSLTR1, INPP5F, TIGD3, BHLHE41, CLDN1, MUC1, TLE4, OR5E1P, IAPP,
CYP39A1, VPS16, REPS2, RAB3C, LTBP1, LATS1, SHROOM4, TLL1, HIC1, TMEM120A, IL31RA, ACTL7A, ITGB5, HSPA1A, NUMA1, ACKR3, LSMEM2, SNX29, GP9, ASB3, EGLN1, PADI4, SCARA5, TMCC3, GBX2,
SMTNL2, UHRF2, FAM149A, HID1, DCST2, SH3PXD2B, RARG, ATP6V0A1, PPFIA2, SPO11, FDFT1, LCA5, TTC6, ZEB1, CEND1, EFNA1, C1QTNF1, RSPH4A, LRATD2, ABCA5, MAP1LC3A, FAM99A, XKR4, EMP1, ABCC3,
BEX5, CDX2, IYD, VPS39, TMOD4, POPDC2, SLC16A6, ZG16B, RHOT1, VPS8, OCLN, ASIP, GAB3, KDR, NLRP7, TBC1D8B, DCP2, SLC17A1, MARK4, CHCT1, HMGCLL1, MAT1A, DMXL1, GPR108, SNTN,
LINC02910, RSPO3, ACE, CDK18, MYCT1, CD79A, MYOD1, CD37, NPAS1, PCDHB15, RPE65, DNMBP, ZKSCAN2, EIF4ENIF1, CCND2, STX1A, CLCN3, KLHL32, NPY, CCDC38, BICRAL, MSS51, CFAP58, RIIAD1, FAM187A,
PDE4D, EDDM3B, PARP10, IGSF10, PTPRM, KLK3, RHOB, LY6H, CLCN6, ICAM1, LRRC36, GLTPD2, MYO3B, SLC25A18, SYVN1, KRT72, DEFB123, PLXNA4, MIB2, CFHR2, HCAR1, INPPL1, PKD2L1, PC, DOCK11,
LPIN3, FUT9, GNMT, ITGA10, DEFB118, C16orf46, KIAA1217, CLDN7, TMPRSS11D, TTC39B, SLC35E2A, ZC3H12A, EXD2, CRNN, UVSSA, KCNK4, ZNF322P1, MARCHF8, SDCCAG8, ETV1, SPATA31H1, CPO, IL1A, ERAP1, TDRD5,
NT5DC3, KCNC1, IGSF21, COL6A1, MUC4, PDE2A, ATF2, HIP1R, PSAP, PDZD8, OR1C1, UBE2O, MMRN1, RADX, CCDC196, SCN9A, GRHL3, NDST3, F10, KLF3, PLXND1, VPS26C, SHC4, PRAMEF2, JAK3,
SHOC2, SLC6A6, POLM, FGF23, SLC52A1, GASK1B, CLBA1, DNAAF8, WBP1, PFKFB4, CCPG1, CACNG8, KLK7, INSIG2, UBR2, TMEM94, DAPK2, ZFP57, MXI1, SMG1, SQSTM1, ADIG, ZNF221, ALDOC, PTH2,
ZDHHC20, DHRS3, RNU6-82P, PNPLA6, BAAT, SLC17A5, PRKN, TSLP, PLEKHA4, KRTAP4-4, LRRK2, FGD3, OR8D2, MIR194-2, DEFB126, ATP10D, TRIM40, LIF, LHX9, SCN1B, PGAP6, FGF11, CRYGS, ENTPD4, NKTR,
TECPR1, RAB40A, IGLC2, SIGLEC16, TNS2, ZNF641, CEACAM3, PYGB, ABCC8, CRHR2, TNFRSF10D, CFTR, KIAA0319L, RASA4B, NPY4R, ZMIZ1, DYNC2I1, PER1, LDLRAD4, PPP4R1L, TRAV39, AVP, TMEM8B, TTC29, CDC42EP4,
KLRB1, ZBTB7B, SPTBN2, S100A5, DUOXA1, GDF9, FAM219B, RIPOR3, SLC25A1, DENND6B, JAKMIP2, TMEM135, ROBO4, KRT38, ST14, NXF3, ADGRB3, APCDD1L, RASA3, KIF13B, UBXN7, ARHGAP21, CTSD, TAF8, KANK1,
GPR34, AREG, CTNND1, MFNG, ARHGAP36, PYROXD2, LCK, HSPA1L, SLC10A7, PCDHGC4, PAQR8, TMEM25, SLC45A1, LINC00334, GIMAP2, C6orf132, NOL4, NUP210, ZNF678, WNT9A, DDN, NR4A2, OGDH, ABCB9, KLHL1,
CYB561, CD177, DEPDC5, LCOR, HHATL, GLG1, CLCN2, NKAIN2, PBXIP1, PCDHGC3, TBX5, RNASEL, ZFP69, SRGAP2C, CASP14, COLQ, UCMA, INSYN2A, IGLV1-44, TMC8, IGF2BP2, FPGT-TNNI3K, LINC00862, BPIFA1, PIK3C2A,
TM7SF2, CERCAM, GAGE2C, TUBA8, GALNT5, FAM151A, SPSB1, SCRG1, ZCCHC24, TK2, MANBA, ADAMTS12, TRIM22, AQP5, PPP1R17, SLC12A3, TEX13B, DAGLA, TMCC2, LZTS3, TRIM9, AGO4, SSPN, DEFB132, F11R,
ST8SIA4, RNASE2, GNA14, HSP90B1, FADS1, PCDHGC5, NUP62CL, ASPN, TMEFF2, TBC1D28, TRIM2, NEURL2, PPP1R36, GRIK4, CLIP2, SLC39A2, ZNF280D, CGNL1, TRPM4, SMTNL1, ITGB6, NBEA, CACNG4, PARP15, CCDC120,
SACK1B, ZNF771, KLF4, KRTAP9-8, COL11A1, PAH, DHX32, MPPED2, RNF157, AGPAT4, MYCL, TGIF2LY, LOXL4, FCGRT, H3C3, RNU1-1, CD99L2, CXCL2, RASGRP1, BCL6, CIMAP1C, SLC17A3, CRIP2, MROH1, ACOT8,
NCOA3, YPEL2, HMGB3, IDUA, HRCT1, CIMIP4, TTC3, CD22, ITGB8, ISG20, SIRT7, MPDZ, MCHR2, POLN, NHSL3, MEGF9, KRTAP10-2, SOX13, ACVR2B, GNGT2, CYP21A1P, ZNF598, JUP, LINC00324, TAAR2,
MYBPH, ANK2, ZNF597, NLRC4, CDK20, ROR2, SVIL, PEBP4, GFPT1, LSP1, HAVCR1, TEX56P, CCSAP, MYPN, GZMK, C6orf141, CBX4, PPFIBP1, USP29, ATP8A1, POU2F3, FILIP1L, NSG2, PNLIP, CHRNB4,
CTXN1, TBC1D17, KCNH2, CDRT15L2, IL27, MUC3A, TMOD2, KRTAP10-12, OLFM4, TRAV6, C19orf73, KDM4C, FKBP14, USH2A, MAP1LC3B, IRX2, ERC1, DEFB106B, CRB3, RAB26, IFT81, DNAJC5G, GAS2L2, CABP1, TVP23A,
BCL7A, KRTAP10-6, ATOSB, CORO7, ASPG, AQP10, ING4, RASL10A, LRRC41, RGCC, PNLDC1, PJA2, CUEDC1, MAP2K5, ZDHHC19, B4GALT6, NHERF1, SOX1, PRORY, ZNF341, SLC27A6, SORCS3, FYB2, RNASE4, PRAMEF1,
ZFP2, DEFB106A, MAST1, IFITM1, GABRQ, SDF2L1, ALDH2, SHISAL1, CYP21A2, GJB5, PTPRE, LURAP1L, SNCB, MMAB, SP4, C20orf96, URB1, TMEM86B, ABCA4, SEPTIN1, IGLC1, ATP8B2, SLC9A7, CCL26, RASGEF1C,
CCR2, PIM1, FGF10, LINC01600, PTPRJ, GRIA1, KMT2C, IRF6, CNGB1, TNS4, CHST6, ETV5, KLF8, IGLV1-36, TEKT1, BCHE, C12orf60, TANC2, GPD2, SNTB1, ATP1B2, DLG3, RSPO2, BPY2B, TLR2,
MIR124-2, PLEKHG1, LINC01599, OR8B2, IL25, GLI1, CCDC88C, OR51B5, OLFML2A, ATP10A, EFNA5, F13B, BARX2, RNF44, DNASE2B, NGFR, SCGB2A2, MCPH1, ANKRD29, BPY2, TMEM63B, SLC46A3, KMT2A, MFSD6, GJB6,
DYRK1B, SWT1, DIO1, ABCG8, WWTR1, GIPC2, PLEKHG3, SFRP1, AGPAT3, SNAP91, VN1R1, ARID3B, ATXN1, E2F5, SPP1, TEX55, CXCL9, ZPBP, PTPRH, PDP1, ZNF609, CCDC141, SERPINB1, USO1, PTK2B,
SPATA6L, MRGPRX3, KDM7A, VNN2, SLC16A4, ACSL1, C11orf65, PPARA, PDE5A, CXCR1, TBKBP1, CCDC110, NXNL2, HTRA4, CD27, SH2D3A, KCTD17, CACNB3, CCDC42, KL, RALGDS, EPB41L4A, PTAFR, SERINC2, P2RX4,
NEFM, TEX36, NPR3, DNALI1, CTSW, MAFF, CFP, HACD4, SMPDL3A, RRAD, FOXO1, DHH, CHST9, OLIG3, CLIC4, UGCG, PGLYRP1, FNDC3B, COL3A1, SRGAP1, DAP, LINC00305, CYP19A1, ADAM32, B3GNT5,
CD5L, SCNN1D, TULP4, THBD, PAK6-AS1, RECK, ADAM21, FREM1, ADCY6, COPG1, NECTIN2, CGA, ASB4, KLHL5, COL6A5, CHRDL2, SAMD8, SLC22A16, FAM3B, ADGRF5, GDF5, MYT1L, TMEM190, SIGLEC5, ATOSA,
DRD5, CCNA1, HYOU1, SLC39A12, NKAIN1, FNDC1, GNG8, WNT10B, MAML2, KIFC2, C11orf52, TOGARAM2, FKBP8, CTDP1, CNDP1, FOXD2, CCL24, IGFBP4, KDM5D, GAL3ST4, MPIG6B, ECE1, TSPYL2, BHLHE22, TBX19,
GATA5, ZNF467, ADCK1, FOXI1, FGL2, CYGB, SULT2A1, DCAF4L2, CUL7, MS4A6E, SYT5, SLCO1B1, H4C13, ZNF83, LLGL2, GOLGA8A, TFE3, WIF1, FIBCD1, TMEM154, LY6S-AS1, NUTM1, PAK3, TLR1, RNF214,
GAPDHS, NR3C2, ARHGAP12, GPR37, KRTAP4-2, PDE6H, NUTM2B, LMTK2, BSN, LGALS9B, GATA1, RNF186, PIK3CA, SNAI1, TMC6, SLITRK1, SHC3, MED24, DOCK9, GRIK1-AS1, SAG, SCIN, ABTB2, CELSR3, KLC4,
SEC61A1, ZNF568, KCNH8, OSBP, USF2, INAVA, TRIB3, CCR9, WDFY4, KRT71, KAT6B, FGF8, CRYBA1, ZKSCAN8, WNT3, EIF2AK3, LINC00174, DHCR7, YPEL3, PARD6B, ANKRD11, SC5D, GPR50, ARHGEF2, CDA,
RAB11FIP1, CPNE5, LPIN2, RP1L1, CCR7, SNORD114-10, APBB1, TOX2, TBX22, SPIRE1, SYNGR3, TEX38, SYT14, ADGRG4, SPRED1, ZNF605, RP1, KCTD12, CASTOR3P, MEOX2, NR1D1, PREX2, TRAV12-2, ELAPOR2, ABCA8,
VWA7, TMEM53, C7orf33, BFSP2, FOS, CEACAM5, ZC3H11A, CDKN1C, TIMP3, COLGALT2, ZNF148, C6orf58, RGS7BP, DUSP22, SYNE3, NUMB, GRB10, MISP, ABAT, POFUT2, ACSS2, INSIG1, KLRF1, LRP5, ZFAND3,
MARCHF1, OTUD1, PPP1R3D, PTPN7, NAPSB, ZSCAN23, SLC2A10, G2E3, LRRC32, CDH5, ITPRIP, CRYBG2, VPS9D1, AFF4, C1S, MAP3K8, TIAM1, RAPGEF3, SERPIND1, LYPD4, SERPINF1, YPEL5, ALDH8A1, SPPL2C, PNLIPRP3,
FICD, AK7, MMP20, SHOC1, MXRA8, DHCR24, ATP6V0D2, RAPGEF4, SPACA3, CYP7A1, ZDHHC14, ZBTB10, GJB2, CLIC3, DAAM1, ARHGAP5, DACT1, HERPUD1, ZNF660, XRRA1, ARMC12, H6PD, TEKT3, SLC30A2, ZMAT1,
DNAAF3, CYP7B1, NRIP2, ARHGEF37, KRT5, SLC27A1, RBM46, CHAC1, RNF43, ZNF654, COL4A5, PDE4A, DOK6, GTSF1L, PDLIM4, HMCN1, RBM43, BLTP1, CD46, PROX2, INHBE, CCDC112, FOXQ1, CRB2, TTC21A,
LIM2, PLA2G7, OVGP1, OR2J1, OR1J2, CYP3A5, FBP2, OPN1MW, PCED1A, MIR30C2, HDAC6, TSTD2, CLEC14A, CD1D, SPATA9, GBP2, CDK17, MMP2, TRIM8, SLA2, ABLIM1, TCIM, PLK3, SLC2A12, RGS22,
ZFYVE1, ZNF442, ZNF451, OR2W1, HMBOX1, RAB37, SLC6A10P, PRAMEF17, FAM131C, B4GALT5, FNDC7, CCER1, DKK4, TRANK1, TSHR, BAZ2B, UBN1, GPR153, LPIN1, CA14, LMBRD2, WBP2, FABP1, BORCS5, ZNF461,
WDR17, ACR, TGIF2LX, HOXC6, NLGN4Y, LRRC17, HECTD2, PEG3, ANKH, KIT, LIPA, HRC, HBP1, LHX6, DOP1B, HS6ST3, GDF15, CD9, MUC5AC, PXYLP1, SLC2A13, CMTR1, EBF1, TMEM163, ZPBP2,
CHRNA7, TNFAIP2, KCNJ9, SERPING1, SRSF12, ZCWPW2, OTUB2, IGDCC4, FLT3, TEX101, ENTHD1, CCN6, ITGA2, APOH, CALML6, LZTS2, CST3, VILL, RORA, NOBOX, TMEM45B, SLC29A3, SOS2, STARD6, DAZL,
KRTAP3-3, SYT1, DEPP1, ZNF711, TUT7, MTUS1, LPCAT1, IGLON5, QPRT, GNS, PLSCR4, SLC2A3, LGR6, SUSD3, UTS2, CLEC11A, GPBAR1, NEUROD2, ITPR2, CADPS2, POPDC1-AS1, SOX9, SH2D6, EMX2, CABP5,
STX19, YBX2, LYL1, NAALAD2, FHIP1B, KIF17, HEY1, HAPLN1, IGLV3-10, TSPAN5, ZNF292, SLC25A31, SEPTIN4, PXN, CREBRF, CIMIP1, ATE1, SESN2, UBD, FGF16, POU6F1, XAF1, SRPK3, SCAND2P, ART3,
KRCC1, ANKZF1, ARSF, SULT1C2, C20orf141, FHL1, WASF4P, DEFB4A, TRPC5OS, MPND, PGBDF, SIX6, SLC25A41, ABCA7, C12orf56, FAM124B, ASGR1, DENND3, DSC2, DLX5, FAAH2, ESR2, TRAV22, DNAAF2, APOC1,
CDX4, IGFBP2, SH3PXD2A, GCNT2, PON3, ASTN1, TF, TCEAL7, SPTBN5, STOX1, RIPPLY2, CD24P4, NPY1R, MEIS3P2, P4HA3, GLRA2, SNORD116-21, RXFP3, CALML5, ZNF821, KDM4B, CRYGC, HECTD4, SLC1A1, SYP,
MGAT3, APOBEC4, KLF7, LYZL2, SLC2A11, PPP1R9A, GPR22, ENTPD3, ANO1, ANKRD53, DYNLRB2, DORIP1, KCNH3, NTF3, CDK19, SLC46A2, CT55, SEC24D, SNX32, TBC1D8, CSF1, OTOR, SPRR2G, LFNG, FBLN5,
GALNTL5, LRRC19, ATF6, MAGED4, CST1, PSORS1C1, UST, SHANK1, GALNT16, FTCD, TVP23C, ASAH1, FAM216B, SMAD3, LMLN, IL6, CCDC30, UNC5CL, ADAMTS16, THBS3, TSNARE1, SEMA3B, TNKS2, NKG7, FRMD1,
RORB, FAM135A, CCL14, CTH, ST6GALNAC1, CD36, C17orf100, ILDR1, GSN, BHLHE40, CCDC191, LILRB5, TSC1, EMCN, PRDM11, NUPR1, FOXO4, C20orf173, NEIL1, TRDN, RARRES2, MAPK4, DYNC1I1, CEACAM8, RBMY1HP,
TKTL1, TMEM132C, NEURL3, SHH, TACR2, MUC6, IL17A, LTK, CST4, FNDC9, P2RX1, DPY19L2, RFX3, NOTCH3, PLXNC1, TRIM50, CLMN, C3orf49, PCSK4, SPRY4, RBMY1D, SCN3A, TNFSF9, DCAF5, FOXO3,
DKK2, GPRIN2, PDIA4, SYNPO2, GPR15LG, CD160, TUBGCP6, TMEM41B, KRT4, NEFH, GPRC5C, COPA, AMDHD1, ABHD2, GIP, RNF144A, MLC1, VTCN1, UGGT1, CDHR5, MLN, SEC14L4, FN3K, PRPF40B, ACVR1,
UGT2B17, PLEKHA1, SH3BP1, LONRF2, LENG9, LRP1, DUSP6, SPMIP2, ZNF572, PODXL2, PDZD4, CYP2E1, CCR4, RHOBTB1, SLC6A12, HIPK3, DEFA4, HSD11B1, ST6GAL1, KAAG1, WFIKKN1, ANKRD20A11P, ERMP1, OR2J3, PNLIPRP2,
LINC00313, MNMIP1, ZDHHC11, DNAH3, G6PD, TPD52L1, TPCN1, MN1, NPAS2, GPR87, GFAP, SYTL1, LEPR, GNGT1, PCYOX1, RCVRN, RGS18, CYP51A1, ANKRD30A, PPFIA4, PLXNA1, ZNF37A, FAM110C, SYT12, BTN2A3P,
PRAMEF10, SLC22A2, RUBCNL, MYO9B, ASCL2, CYP27C1, MACF1, ABCC11, SATB1, FAM227B, STAT2, DACH1, DEFB4B, HBE1, PPP1R3C, IL5, TAFAZZIN, DST, HOXA11, WBP1L, SLPI, BMP1, MDFI, RGS13, TEAD2,
SLC5A4, RUNDC3B, LINC00487, DNAJC3, ADSS1, TPPP3, SLC7A9, POLK, CTRB1, FAM236A, KLHL35, OXGR1, ORAI3, MYO6, MROH8, RESF1, PIWIL4, ZNF829, CALHM5, PTPN14, SELENBP1, SPATA3, SMIM14, SLC26A7, DLL1,
VANGL2, CD226, PPM1E, APLP1, TENT5C, PLXNA3, ARRDC3, EXTL3, ADGB, KRT19, CATSPERB, C2orf81, PKD1L1-AS1, LTBP2, MCMDC2, PCDHGA1, DNMT3B, DCHS2, SERPINB5, SLC26A3, L1CAM, MAN1A1, CORO2B, C4orf17, PRSS53,
C2CD3, JAK2, BKGD, DUSP5, DNAAF19, BIN1, FBN2, BPTF, CFAP65, RN7SK, TRIM74, PIGN, PLPP3, ADAM2, CBLN4, VAT1

Weak evidence from Microarray, PMID 21618216 (1):
SLC37A2

Weak evidence from PAR-CLIP, PMID 20371350 (2):
- UBE2H (ubiquitin conjugating enzyme E2 H)
- ZNF689 (zinc finger protein 689)

Weak evidence from PAR-CLIP, PMID 21572407 (5):
CDC23, RRAGD, PYURF, LIN28B, KLHL15

Weak evidence from PAR-CLIP, PMID 22012620 (3):
MBNL1 DDX6 MAOB

Weak evidence from PAR-CLIP, PMID 22100165 (2):
- ASCC1 (activating signal cointegrator 1 complex subunit 1)
- KPNA5 (karyopherin subunit alpha 5)

Weak evidence from PAR-CLIP, PMID 22291592 (2):
GPR156, GBP4

Weak evidence from PAR-CLIP, PMID 23446348 (5):
AKAP12, CD164, DNAJA1, HOXB3, TXNIP

Weak evidence from PAR-CLIP, PMID 23592263 (6):
- ZNF281 (zinc finger protein 281)
- P3H1 (prolyl 3-hydroxylase 1)
- HSP90AB1 (heat shock protein 90 alpha family class B member 1)
- HOXD3 (homeobox D3)
- STARD7 (StAR related lipid transfer domain containing 7)
- PLAGL2 (PLAG1 like zinc finger 2)

Weak evidence from PAR-CLIP, PMID 23708386 (3):
- AKAIN1 (A-kinase anchor inhibitor 1)
- MEF2D (myocyte enhancer factor 2D)
- RAD9B (RAD9 checkpoint clamp component B)

Weak evidence from PAR-CLIP, PMID 24398324 (2):
- MDM2 (MDM2 proto-oncogene)
- RPRD2 (regulation of nuclear pre-mRNA domain containing 2)

Weak evidence from PAR-CLIP, PMID 26701625 (5):
- ALDOA (aldolase, fructose-bisphosphate A)
- CALM3 (calmodulin 3)
- DCAF11 (DDB1 and CUL4 associated factor 11)
- MAPKAPK5 (MAPK activated protein kinase 5)
- NCEH1 (neutral cholesterol ester hydrolase 1)

Weak evidence from PAR-CLIP, PMID 27292025 (15):
CAMLG, CCNT1, CD300LD, COX8A, F3, FAM234B, GNE, HACD2, LRRC3C, NPC1L1, PCBD2, PGAP1, RPL23, STX3, ZNF790
